MNXR119116: reaction in the MetaNetX namespace

Reaction: 9-Hydroxygeraniol + NADP(+) + H2O = H(+) + O2 + NADPH + (2E)-geraniol
Mass and charge balanced.
Compounds:
- 9-Hydroxygeraniol (MNXM1107747; chebi:180205), C10H18O2, charge 0, SMILES C/C(=C/CC/C(C)=C/CO)CO
- NADP(+) (MNXM5; chebi:58349), C21H25N7O17P3, charge -3, SMILES NC(=O)C1=CC=C[N+]([C@@H]2O[C@H](COP(=O)([O-])OP(=O)([O-])OC[C@H]3O[C@@H](N4C=NC5=C4N=CN=C5N)[C@H](OP(=O)([O-])[O-])[C@@H]3O)[C@@H](O)[C@H]2O)=C1
- H2O (WATER; mnx:WATER), H2O, charge 0, SMILES [H]O[H]
- H(+) (MNXM1; mnx:PROTON), H, charge 1, SMILES [H+]
- O2 (MNXM735438; chebi:15379), O2, charge 0, SMILES O=O
- NADPH (MNXM738702; chebi:57783), C21H26N7O17P3, charge -4, SMILES NC(=O)C1=CN([C@@H]2O[C@H](COP(=O)([O-])OP(=O)([O-])OC[C@H]3O[C@@H](N4C=NC5=C4N=CN=C5N)[C@H](OP(=O)([O-])[O-])[C@@H]3O)[C@@H](O)[C@H]2O)C=CC1
- (2E)-geraniol (MNXM740315; chebi:17447), C10H18O, charge 0, SMILES CC(C)=CCC/C(C)=C/CO
EC numbers: 1.14.13

The same reaction in each source database:
- MetaCyc RXN-15069: geraniol + dioxygen + NADPH + H+ => 9-hydroxygeraniol + NADP+ + H2O
- ModelSEED rxn40624: NADPH + O2 + H+ + Geraniol = H2O + NADP + (2Z,6E)-2,6-dimethylocta-2,6-diene-1,8-diol
